MNXR150813: reaction in the MetaNetX namespace

Reaction: Lolitrem E + H(+) + O2 + NADPH = Lolitrem B + NADP(+) + 2 H2O
Mass and charge balanced.
Compounds:
- Lolitrem E (MNXM1100331; chebi:205504), C42H57NO7, charge 0, SMILES CC(C)=CCOC(C)(C)[C@H]1O[C@H]2CC[C@@]3(C)[C@@](O)(CC[C@H]4CC5=C(NC6=C5C5=C(C=C6)C(=O)[C@@H]6[C@@H](C5)C(C)(C)OC6(C)C)[C@@]43C)[C@]23O[C@@H]3[C@@H]1O
- H(+) (MNXM1; mnx:PROTON), H, charge 1, SMILES [H+]
- O2 (MNXM735438; chebi:15379), O2, charge 0, SMILES O=O
- NADPH (MNXM738702; chebi:57783), C21H26N7O17P3, charge -4, SMILES NC(=O)C1=CN([C@@H]2O[C@H](COP(=O)([O-])OP(=O)([O-])OC[C@H]3O[C@@H](N4C=NC5=C4N=CN=C5N)[C@H](OP(=O)([O-])[O-])[C@@H]3O)[C@@H](O)[C@H]2O)C=CC1
- Lolitrem B (MNXM1100332; keggC:C20551), C42H55NO7, charge 0, SMILES CC(C)=C[C@H]1O[C@H]2[C@H]3O[C@@]34[C@H](CC[C@@]3(C)[C@@]4(O)CC[C@H]4CC5=C(NC6=CC=C7C(=O)[C@@H]8[C@@H](CC7=C65)C(C)(C)OC8(C)C)[C@@]43C)O[C@@H]2C(C)(C)O1
- NADP(+) (MNXM5; chebi:58349), C21H25N7O17P3, charge -3, SMILES NC(=O)C1=CC=C[N+]([C@@H]2O[C@H](COP(=O)([O-])OP(=O)([O-])OC[C@H]3O[C@@H](N4C=NC5=C4N=CN=C5N)[C@H](OP(=O)([O-])[O-])[C@@H]3O)[C@@H](O)[C@H]2O)=C1
- H2O (WATER; mnx:WATER), H2O, charge 0, SMILES [H]O[H]
EC numbers: 1.14.21.-

The same reaction in each source database:
- KEGG R10368: Lolitrem E + NADPH + Oxygen + H+ <=> Lolitrem B + NADP+ + 2 H2O
- ModelSEED rxn40187: NADPH + O2 + H+ + Lolitrem E = 2 H2O + NADP + Lolitrem B
